MNXR107124: 5'-butyrylphosphoinosine butyrylhydrolase

Reaction: IMP + 3 H(+) + butanoate = 5'-butyrylphosphoinosine + H2O
Mass and charge balanced.
Compounds:
- IMP (MNXM1101868; chebi:58053), C10H11N4O8P, charge -2, SMILES O=C1NC=NC2=C1N=CN2[C@@H]1O[C@H](COP(=O)([O-])[O-])[C@@H](O)[C@H]1O
- H(+) (MNXM1; mnx:PROTON), H, charge 1, SMILES [H+]
- butanoate (MNXM458; chebi:17968), C4H7O2, charge -1, SMILES CCCC(=O)[O-]
- 5'-butyrylphosphoinosine (MNXM37800; chebi:1956), C14H19N4O9P, charge 0, SMILES CCCC(=O)OP(=O)(O)OC[C@H]1O[C@@H](N2C=NC3=C2N=CNC3=O)[C@H](O)[C@@H]1O
- H2O (WATER; mnx:WATER), H2O, charge 0, SMILES [H]O[H]
EC numbers: 3.6.1.20 (5'-acylphosphoadenosine hydrolase)

The same reaction in each source database:
- KEGG R01690 (5'-butyrylphosphoinosine butyrylhydrolase): 5'-Butyrylphosphoinosine + H2O <=> IMP + Butanoic acid
- ModelSEED rxn01238 (5'-butyrylphosphoinosine butyrylhydrolase; 5'-butyrylphosphoinosine acylhydrolase; R01690): H2O + 5'-Butyrylphosphoinosine = 2 H+ + IMP + Butyrate
